Kinetic measurements of one enzymatic reaction
Aspergillus fumigatus: mannitol-1-phosphate 5-dehydrogenase (EC 1.1.1.17), mpdA (Q4X1A4). Source: Characterization of recombinant Aspergillus fumigatus mannitol-1-phosphate 5-dehydrogenase and its application for the stereoselective synthesis of protio and deuterio forms of D-mannitol 1-phosphate (PMID 18452897).
  - forward direction; rate law Michaelis-Menten; recombinant; pH 7.1, 25 °C; Km(D-Mannitol 1-phosphate) 0.00023 ± 2e-05 M, concentration(D-Mannitol 1-phosphate) 3e-05 to 0.0034 M, kcat/Km(D-Mannitol 1-phosphate) 3.8e+04 M^-1 s^-1, kcat 8.5 ± 0.4 s^-1, concentration(NAD+) 0.0058 M
  - reverse direction; rate law Michaelis-Menten; recombinant; pH 7.1, 25 °C; concentration(D-Fructose 6-phosphate) 0.0005 to 0.04 M, Km(D-Fructose 6-phosphate) 0.0021 ± 0.0002 M, concentration(NADH) 0.0002 M, kcat 125 ± 3 s^-1, kcat/Km(D-Fructose 6-phosphate) 5.9e+04 M^-1 s^-1
  - forward direction; rate law Michaelis-Menten; recombinant; pH 7.1, 25 °C; concentration(NAD+) 4e-05 to 0.0088 M, kcat 8.5 ± 0.4 s^-1, concentration(D-Mannitol 1-phosphate) 0.0043 M, Km(NAD+) 0.00075 ± 9e-05 M
  - reverse direction; rate law Michaelis-Menten; recombinant; pH 7.1, 25 °C; concentration(NADH) 2e-06 to 0.0002 M, Km(NADH) 1.6e-05 ± 1e-06 M, concentration(D-Fructose 6-phosphate) 0.045 M, kcat 125 ± 3 s^-1
Caloglossa continua: mannitol-1-phosphate 5-dehydrogenase (EC 1.1.1.17). Source: Characterization of salt-regulated mannitol-1-phosphate dehydrogenase in the red alga Caloglossa continua (PMID 12972650).
  - reverse direction; tissue thallus; rate law Michaelis-Menten; pH 7, 25 °C; Vmax 0.002147 mol s^-1 g^-1, concentration(D-Fructose 6-phosphate) 0 to 0.005 M, Km(D-Fructose 6-phosphate) 0.0001888 M, concentration(NADH) 0.0002 M
  - reverse direction; tissue thallus; rate law Michaelis-Menten; pH 7, 25 °C; concentration(D-Fructose 6-phosphate) 0 to 0.005 M, Vmax 0.00274 mol s^-1 g^-1, concentration(NADH) 0.0002 M, Km(D-Fructose 6-phosphate) 0.001458 M
  - reverse direction; tissue thallus; rate law Michaelis-Menten; pH 7, 25 °C; Km(NADH) 3.1e-06 M, concentration(NADH) 0 to 0.0002 M, Vmax 0.000375 mol s^-1 g^-1, concentration(D-Fructose 6-phosphate) 0.005 M
  - reverse direction; tissue thallus; rate law Michaelis-Menten; pH 7, 25 °C; concentration(D-Fructose 6-phosphate) 0.005 M, concentration(NADH) 0 to 0.0002 M, Km(NADH) 1.78e-05 M, Vmax 0.0016 mol s^-1 g^-1
  - reverse direction; tissue thallus; rate law Michaelis-Menten; pH 7, 25 °C; concentration(NADH) 0 to 0.0002 M, Km(NADH) 3.5e-06 M, concentration(D-Fructose 6-phosphate) 0.0005 M, Vmax 0.0007917 mol s^-1 g^-1
  - reverse direction; tissue thallus; rate law Michaelis-Menten; pH 7, 25 °C; Vmax 0.0002533 mol s^-1 g^-1, concentration(D-Fructose 6-phosphate) 0.0005 M, concentration(NADH) 0 to 0.0002 M, Km(NADH) 5.4e-06 M
  - forward direction; tissue thallus; rate law Michaelis-Menten; pH 9, 25 °C; concentration(NAD+) 0.0002 M, Vmax 0.0005533 mol s^-1 g^-1, Km(D-Mannitol 1-phosphate) 4.89e-05 M, concentration(D-Mannitol 1-phosphate) 0 to 0.004 M
  - forward direction; tissue thallus; rate law Michaelis-Menten; pH 9, 25 °C; concentration(D-Mannitol 1-phosphate) 0 to 0.004 M, concentration(NAD+) 0.0002 M, Vmax 0.00067 mol s^-1 g^-1, Km(D-Mannitol 1-phosphate) 0.000138 M
  - forward direction; tissue thallus; rate law Michaelis-Menten; pH 9, 25 °C; concentration(NAD+) 0 to 0.0002 M, Km(NAD+) 3.2e-05 M, concentration(D-Mannitol 1-phosphate) 0.0005 M, Vmax 0.0005667 mol s^-1 g^-1
  - forward direction; tissue thallus; rate law Michaelis-Menten; pH 9, 25 °C; concentration(NAD+) 0 to 0.0002 M, concentration(D-Mannitol 1-phosphate) 0.0005 M, Vmax 0.0006383 mol s^-1 g^-1, Km(NAD+) 5.69e-05 M
Streptococcus mutans: mannitol-1-phosphate 5-dehydrogenase (EC 1.1.1.17). Source: Polyol metabolism by a caries-conducive Streptococcus: purification and properties of a nicotinamide adenine dinucleotide-dependent mannitol-1-phosphate  dehydrogenase (PMID 873604).
  - forward direction; rate law Michaelis-Menten; pH 8.5, 25 °C; concentration(NAD+) 2.5e-05 to 0.001 M, concentration(unknown compound) 0.00024 mg/ml, Km(D-Mannitol 1-phosphate) 0.00015 M, concentration(D-Mannitol 1-phosphate) 5e-05 to 0.001 M
  - forward direction; rate law Michaelis-Menten; pH 8.5, 25 °C; Km(NAD+) 6e-05 M, concentration(NAD+) 5e-05 to 0.0004 M, concentration(D-Mannitol 1-phosphate) 5e-05 to 0.001 M, concentration(unknown compound) 0.00024 mg/ml
  - reverse direction; rate law Michaelis-Menten; pH 6.2, 25 °C; Km(NADH) 1.6e-05 M, concentration(NADH) 1e-05 to 0.0001 M, concentration(D-Fructose 6-phosphate) 0.0005 to 0.005 M, concentration(unknown compound) 0.00027 mg/ml
  - reverse direction; rate law Michaelis-Menten; pH 6.2, 25 °C; concentration(unknown compound) 0.00027 mg/ml, Km(D-Fructose 6-phosphate) 0.00166 M, concentration(NADH) 1e-05 to 0.0001 M, concentration(D-Fructose 6-phosphate) 0.00025 to 0.005 M
  - forward direction; inhibited by ATP; rate law Inhibition; pH 8.5, 25 °C; Ki(ATP) 0.0022 M, concentration(NAD+) 5e-05 to 0.001 M, concentration(ATP) 0 to 0.01 M, concentration(unknown compound) 0.00022 mg/ml, concentration(D-Mannitol 1-phosphate) 0.0001 to 0.001 M
  - forward direction; rate law Product inhibition; pH 8.5, 25 °C; concentration(NAD+) 5e-05 to 0.001 M, concentration(unknown compound) 0.00022 mg/ml, concentration(D-Mannitol 1-phosphate) 0.0001 to 0.001 M, concentration(D-Fructose 6-phosphate) 0 to 0.01 M, Ki(D-Fructose 6-phosphate) 0.00333 M
  - reverse direction; inhibited by ADP; rate law Inhibition; pH 6.2, 25 °C; concentration(unknown compound) 0.00025 mg/ml, concentration(NADH) 1e-05 to 0.001 M, concentration(ADP) 0 to 0.01 M, concentration(D-Fructose 6-phosphate) 0.0005 to 0.005 M, Ki(ADP) 0.002 M

Reaction: NAD+ + D-Mannitol 1-phosphate <-> NADH + H+ + D-Fructose 6-phosphate (SABIO-RK)
KEGG Reaction: R00758
MetaNetX Reaction: MNXR130278